Biosynthetic pathways of staphyloxanthin in S
Staphylococcus aureus’s golden-yellow pigment staphyloxanthin: production enhancement, analytical characterization, and biological attributes. Ahmed M. Nosair, et al. Microb Cell Fact. 2026;25(NA). PMC12924280, F1

The biosynthetic pathways of staphyloxanthin in S. aureus. The following are the enzymes: (1) Mevalonate pathway: MVD, mevalonate diphosphodecarboxylase; PMK, phosphomevalonate kinase; MK, mevalonate kinase; HMGS, hydroxymethylglutaryl-CoA synthase; HMGR, 3-hydroxy-3-methylglutaryl-CoA reductase; AACT, acetyl-CoA acetyltransferase. (2) Isoprenoid pathway: ERG20, geranyl pyrophosphate synthase. (3) Carotenoids pathway: CrtM, dehydrosqualene synthase; CrtN, dehydrosqualene desaturase; CrtP, diaponeurosporene oxidase; CrtQ, glycosyltransferase; CrtO, acyltransferase. The solid arrows denote a reaction occurring in a single step. The dashed arrows signify multistep reactions
